Automatic matches of the figure's words to Homo sapiens gene names (unchecked): NES, XPO1, CCND1

Caption: The endocytosis and nuclear translocation mechanism of HER3. following activation by the ligand NRG on the cell membrane, HER3 forms heterodimers and is internalized via a clathrin-independent mechanism. In the absence of ligands, HER3 can also be internalized through a clathrin-dependent pathway, which is independent of its phosphorylation status. Subsequently, importin β1 recognizes and binds to the NLS of HER3, guiding it to the nucleus. At the nuclear envelope, HER3 interacts with nucleoporin 358 (NUP358) to facilitate its translocation through the nuclear pore. Once inside the nucleus, HER2/HER3 together with Stat3 binds to the chromatin and acts as a co-activator of the cyclin D1 promoter to exert transcriptional regulatory functions. Ultimately, exportin XPO1 mediates the nuclear export of HER3 back to the cytoplasm. HER3 can also be internalized in the absence of the ligand in a clathrin-dependent manner
Paper: HER3 beyond the canonical paradigm: a versatile signaling hub in oncogenesis and therapeutic resistance. Ying Li, et al. J Transl Med. 2026;24(NA). PMC13097974, F3
Pathway figure: Endocytosis and nuclear translocation mechanism of HER3
